Organism: Methylorubrum extorquens (strain CM4 / NCIMB 13688) (Methylobacterium extorquens)

Sub-pathway: CMP-3-deoxy-D-manno-octulosonate from 3-deoxy-D-manno-octulosonate and CTP
Step 1 of 1: 3-deoxy-manno-octulosonate cytidylyltransferase, gene kdsB (Mchl_0385), UniProt B7L043, EC 2.7.7.38
  3-deoxy-alpha-D-manno-oct-2-ulosonate + CTP = CMP-3-deoxy-beta-D-manno-octulosonate + diphosphate [RHEA:23448]
  Location: Cytoplasm
  Function: Activates KDO (a required 8-carbon sugar) for incorporation into bacterial lipopolysaccharide in Gram-negative bacteria.
  Evidence for the pathway: by sequence model

Pathway: CMP-3-deoxy-D-manno-octulosonate biosynthesis (nucleotide-sugar biosynthesis) in Methylorubrum extorquens (strain CM4 / NCIMB 13688) (Methylobacterium extorquens).
